# UCHL1-mediated hydrolysis
KEGG network element N01027, Homo sapiens
Type: Reference

## Definition
UB(chain) -- UCHL1 -> UB(free)

## Steps
1. UB(chain) (RPS27A, UBA52, UBB, UBC) is converted or moved to UB(free) (RPS27A, UBA52, UBB, UBC) by UCHL1.

## Genes
- RPS27A; ribosomal protein S27a (GeneID 6233)
- UBA52; ubiquitin A-52 residue ribosomal protein fusion product 1 (GeneID 7311)
- UBB; ubiquitin B (GeneID 7314)
- UBC; ubiquitin C (GeneID 7316)
- UCHL1; ubiquitin C-terminal hydrolase L1 (GeneID 7345)

## Network maps
- Parkinson disease (nt06463)
- Pathways of neurodegeneration (nt06466)

## References
- Hurst-Kennedy J et al. Ubiquitin C-terminal hydrolase l1 in tumorigenesis. Biochem Res Int 2012:123706 (2012) doi:10.1155/2012/123706
